Wnt signaling with two intersecting networks: Canonical Wnt (or Beta-catenin-dependent) and non-canonical Wnt (or Beta-catenin-independent) pathways
WNT/β-catenin signaling in urothelial carcinoma of bladder. Minal Garg, et al. World J Nephrol. 2019 Sep 26;8(5):83-94. PMC6794554, Figure 1

Wnt signaling with two intersecting networks: Canonical Wnt (or β-catenin-dependent) and non-canonical Wnt (or β-catenin-independent) pathways. Canonical Wnt pathway is shown in black color arrows whereas non-canonical pathway is shown in yellow color arrows.

Possible Homo sapiens genes, matched automatically to the figure's text: ROR2, ROR1, LRP6, LRP5, RAC1, CDK14, RHOA, CTNNB1, CDC42, APC, GSK3B, ATF2, CDH1
